Equation: L-tyrosyl-[protein] + GTP = O-(5'-guanylyl)-L-tyrosyl-[protein] + diphosphate
Left side:
- L-tyrosyl-[protein]: GENERIC:10136; reactive part L-tyrosine residue (CHEBI:46858)
- GTP [GTP(4−)]: CHEBI:37565; formula C10H12N5O14P3, charge -4; SMILES Nc1nc2c(ncn2[C@@H]2O[C@H](COP(=O)([O-])OP(=O)([O-])OP(=O)([O-])[O-])[C@@H](O)[C@H]2O)c(=O)[nH]1
Right side:
- O-(5'-guanylyl)-L-tyrosyl-[protein]: GENERIC:13848; reactive part L-tyrosine-O-guanylyl residue (CHEBI:138114)
- diphosphate [diphosphate(3−)]: CHEBI:33019; formula HO7P2, charge -3; SMILES O=P([O-])([O-])OP(=O)([O-])O
Reaction SMILES (left to right): *N[C@@H](CC1=CC=C(O)C=C1)C(*)=O.NC1=NC2=C(N=CN2[C@@H]2O[C@H](COP(=O)([O-])OP(=O)([O-])OP(=O)([O-])[O-])[C@@H](O)[C@H]2O)C(=O)N1>>*N[C@@H](CC1=CC=C(OP(=O)([O-])OC[C@H]2O[C@@H](N3C=NC4=C3N=C(N)NC4=O)[C@H](O)[C@@H]2O)C=C1)C(*)=O.O=P([O-])([O-])OP(=O)([O-])O
Status: approved, chemically balanced.

Enzymes curated in Swiss-Prot (2 proteins, 2 organisms):
- Legionella pneumophila: drrA (Q29ST3; experimental; PMID:20651120)
- Legionella pneumophila subsp. pneumophila (strain Philadelphia 1 / ATCC 33152 / DSM 7513): drrA (Q5ZSQ3)

Literature: PMID:20651120

Enzyme classification: EC 2.7.7.n6, guanine phosphate-protein transferase
Rhea entry RHEA:54296.
